Zalcitabine
Rattus norvegicus, Comparative Toxicogenomics Database, MeSH D016047

Zalcitabine results in increased expression of protein:
- Ccl2 (PMID 17761732)
- Htr2a (PMID 17888573)

Zalcitabine results in increased expression of mRNA:
- Cxcl12, Cxcr4 (PMID 17292584)

Zalcitabine affects the phosphorylation of protein:
- Akt1 (PMID 19781600)

Zalcitabine results in decreased expression of mRNA:
- mt-Co2 (PMID 19781600)

Interactions in context:
- [gp120 protein, Human immunodeficiency virus 1 co-treated with Zalcitabine] results in decreased expression of ANO3 mRNA (PMID 18606552)
- [gp120 protein, Human immunodeficiency virus 1 co-treated with Zalcitabine] results in increased expression of ARNT2 mRNA (PMID 18606552)
- [gp120 protein, Human immunodeficiency virus 1 co-treated with Zalcitabine] results in increased expression of ATP2B4 mRNA (PMID 18606552)
- [gp120 protein, Human immunodeficiency virus 1 co-treated with Zalcitabine] results in increased expression of BPTF mRNA (PMID 18606552)
- [gp120 protein, Human immunodeficiency virus 1 co-treated with Zalcitabine] results in decreased expression of C10H17ORF75 mRNA (PMID 18606552)
- [gp120 protein, Human immunodeficiency virus 1 co-treated with Zalcitabine] results in decreased expression of DEPDC1B mRNA (PMID 18606552)
- [gp120 protein, Human immunodeficiency virus 1 co-treated with Zalcitabine] results in increased expression of DLG5 mRNA (PMID 18606552)
- [gp120 protein, Human immunodeficiency virus 1 co-treated with Zalcitabine] results in decreased expression of ESRRG mRNA (PMID 18606552)
- [gp120 protein, Human immunodeficiency virus 1 co-treated with Zalcitabine] results in decreased expression of FAM81A mRNA (PMID 18606552)
- [gp120 protein, Human immunodeficiency virus 1 co-treated with Zalcitabine] results in decreased expression of FPGT mRNA (PMID 18606552)
- [gp120 protein, Human immunodeficiency virus 1 co-treated with Zalcitabine] results in decreased expression of GLA mRNA (PMID 18606552)
- [alpha-phenyl-1-(2-phenylethyl)-4-piperidinemethanol binds to and results in decreased activity of HTR2A protein] which results in decreased susceptibility to Zalcitabine (PMID 17888573)
- [gp120 protein, Human immunodeficiency virus 1 co-treated with Zalcitabine] results in increased expression of IRF7 mRNA (PMID 18606552)
- [gp120 protein, Human immunodeficiency virus 1 co-treated with Zalcitabine] results in decreased expression of KIF5A mRNA (PMID 18606552)
- [gp120 protein, Human immunodeficiency virus 1 co-treated with Zalcitabine] results in increased expression of LAMA5 mRNA (PMID 18606552)
- [gp120 protein, Human immunodeficiency virus 1 co-treated with Zalcitabine] results in decreased expression of LUZP2 mRNA (PMID 18606552)
- [gp120 protein, Human immunodeficiency virus 1 co-treated with Zalcitabine] results in increased expression of MIDN mRNA (PMID 18606552)
- [gp120 protein, Human immunodeficiency virus 1 co-treated with Zalcitabine] results in decreased expression of NECAB1 mRNA (PMID 18606552)
- [gp120 protein, Human immunodeficiency virus 1 co-treated with Zalcitabine] results in decreased expression of NKIRAS1 mRNA (PMID 18606552)
- [gp120 protein, Human immunodeficiency virus 1 co-treated with Zalcitabine] results in increased expression of NPY mRNA (PMID 18606552)
- [gp120 protein, Human immunodeficiency virus 1 co-treated with Zalcitabine] results in increased expression of NTRK2 mRNA alternative form (PMID 18606552)
- [gp120 protein, Human immunodeficiency virus 1 co-treated with Zalcitabine] results in increased expression of PER2 mRNA (PMID 18606552)
- [gp120 protein, Human immunodeficiency virus 1 co-treated with Zalcitabine] results in decreased expression of RAB27B mRNA (PMID 18606552)
- [gp120 protein, Human immunodeficiency virus 1 co-treated with Zalcitabine] results in increased expression of REG3B mRNA (PMID 18606552)
- [gp120 protein, Human immunodeficiency virus 1 co-treated with Zalcitabine] results in increased expression of REG3B protein (PMID 18606552)
- [gp120 protein, Human immunodeficiency virus 1 co-treated with Zalcitabine] results in decreased expression of ROBO2 mRNA (PMID 18606552)
- [gp120 protein, Human immunodeficiency virus 1 co-treated with Zalcitabine] results in decreased expression of SANBR mRNA (PMID 18606552)
- [gp120 protein, Human immunodeficiency virus 1 co-treated with Zalcitabine] results in increased expression of SCUBE1 mRNA (PMID 18606552)
- [gp120 protein, Human immunodeficiency virus 1 co-treated with Zalcitabine] results in decreased expression of SENP5 mRNA (PMID 18606552)
- SLC28A1 protein results in increased uptake of Zalcitabine (PMID 8027026, 8700147)
- Zalcitabine inhibits the reaction [SLC28A1 protein results in increased uptake of Uridine] (PMID 8713072)
- Zalcitabine promotes the reaction [SLC28A1 protein results in increased export of Uridine] (PMID 8700147)
- [gp120 protein, Human immunodeficiency virus 1 co-treated with Zalcitabine] results in decreased expression of SLC35G2 mRNA (PMID 18606552)
- [gp120 protein, Human immunodeficiency virus 1 co-treated with Zalcitabine] results in increased expression of SLC4A8 mRNA (PMID 18606552)
- [gp120 protein, Human immunodeficiency virus 1 co-treated with Zalcitabine] results in decreased expression of ST8SIA3 mRNA (PMID 18606552)
- [gp120 protein, Human immunodeficiency virus 1 co-treated with Zalcitabine] results in decreased expression of SV2B mRNA (PMID 18606552)
- TRPV4 protein results in increased susceptibility to Zalcitabine (PMID 18234883)
- [gp120 protein, Human immunodeficiency virus 1 co-treated with Zalcitabine] results in increased expression of VGF mRNA (PMID 18606552)
